# NanR regulon

Organism: Streptococcus agalactiae 2603V/R
Source: RegPrecise 3
Regulator type: Transcription factor
Regulation mode: repressor
Size: 8 genes in 1 operons
Method: comparative genomics reconstruction; positions are relative to the first gene's start codon

Regulated operons:
Operon nanE-nanU-nanV-nanW-yjgK-SDEG_1954-nanA-nanK
  Site: TCTGAAACTACTTTCACG at -146 (score 5.9)
  nanE (SAG0033): N-acetylmannosamine-6-phosphate 2-epimerase (EC 5.1.3.9)
  nanU (SAG0034): Predicted N-acetylneuraminate ABC transporter, substrat-binding protein
  nanV (SAG0035): Predicted N-acetylneuraminate ABC transporter, permease protein 1
  nanW (SAG0036): Predicted N-acetylneuraminate ABC transporter, permease protein 2
  yjgK (SAG0037): Conserved hypothetical protein
  SDEG_1954 (SAG0038): Predicted membrane protein
  nanA (SAG0039): N-acetylneuraminate lyase (EC 4.1.3.3)
  nanK (SAG0040): N-acetylmannosamine kinase (EC 2.7.1.60)

Biological process: Sialic acid utilization
Effector: N-acetylneuraminic acid
Regulator family: RpiR
Regulator locus tag: SAG0042
Regulog: NanR - Streptococcaceae
